Curated chemical-gene interactions, Comparative Toxicogenomics Database
Organism: Danio rerio

Interactions in context:
- the compound inhibits the reaction [[6-fluorotestosterone co-treated with Norgestrel] binds to and results in increased activity of AR protein] (PMID 33049310)
- the compound binds to and results in increased activity of ESR1 protein (PMID 33049310)
- the compound binds to and results in increased activity of ESR2A protein (PMID 33049310)
- the compound binds to and results in increased activity of ESR2B protein (PMID 33049310)
- the compound binds to and results in increased activity of THRAA protein (PMID 33049310)
- the compound binds to and results in increased activity of THRB protein (PMID 33049310)

Compound: oryzalin (MeSH C012465)
